# Cefdinir Drug Metabolism Action Pathway (PW144653)

Organism: Homo sapiens
Category: Drug Action

## Compounds and other labels in the diagram
Cefdinir